safA to coxA operon
Bacillus subtilis 168, SubtiWiki

Genes in order:
1. safA (BSU_27840): morphogenetic protein
2. coxA (BSU_27830): spore cortex protein

Sigma factor: sigE
